Allantoin degradation

Organism: Oryza sativa
Source: Plant Reactome R-OSA-1119502; GO: allantoin catabolic process (GO:0000256)

Allantoin and allantoate are nitrogenous compounds mainly synthesized in root nodules of nitrogen fixating species.They are transported from root nodules via the xylem to shoots, where they are rapidly degraded. The products of ureide catabolism are re-assimilated and utilized in nitrogen metabolism
PMID: 23940254

Part of: Amine and polyamine biosynthesis

Steps, following the curated links (steps without a link are placed after those that make their inputs):

1. Conversion of allantoin to allantoate
Reaction: H2O + allantoin [endoplasmic reticulum lumen] → allantoate [endoplasmic reticulum lumen]
Catalysed by: Allantoinase (ALN) [endoplasmic reticulum lumen], allantoinase activity (EC 3.5.2.5)
Where:
  allantoate = allantoic acid
Follows, from another pathway: Allantoin formation (in Ureide biosynthesis)
Next: step 2

2. Conversion of allantoate to ureidoglycine
Reaction: H2O + allantoate [endoplasmic reticulum lumen] → S-ureidoglycine [endoplasmic reticulum lumen] + CO2 [endoplasmic reticulum lumen] + NH4+ [endoplasmic reticulum lumen]
Catalysed by: Allantoate amidohydrolase (AAH) [endoplasmic reticulum lumen], allantoate deiminase activity (EC 3.5.3.9)
Where:
  S-ureidoglycine = (S)-2-ureidoglycine zwitterion
PMID: 23940254
Next: step 3

3. Conversion of ureidoglycine to ureidoglycolate
Reaction: S-ureidoglycine [endoplasmic reticulum lumen] + H2O → S-(-)-Ureidoglycolate [endoplasmic reticulum lumen] + NH4+ [endoplasmic reticulum lumen]
Catalysed by: Ureidoglycine amidohydrolase (UGLYAH) [endoplasmic reticulum lumen], ureidoglycine aminohydrolase activity (EC 3.5.3.26)
Where:
  S-(-)-Ureidoglycolate = (-)-ureidoglycolic acid
PMID: 23940254
Next: step 4

4. Conversion of ureidoglycolate to glyoxylate
Reaction: H2O + S-(-)-Ureidoglycolate [endoplasmic reticulum lumen] → glyoxylate [endoplasmic reticulum lumen] + CO2 [endoplasmic reticulum lumen] + NH4+ [endoplasmic reticulum lumen]
Catalysed by: Ureidoglycolate hydrolase (UAH) [endoplasmic reticulum lumen], ureidoglycolate hydrolase activity (EC 3.5.1.116)
Where:
  glyoxylate = glyoxylic acid
PMID: 23940254
Next: step 5

5. Conversion of glyoxylate to 2-hydroxy-3-oxopropanoic acid
Reaction: glyoxylate → 2-hydroxy-3-oxopropanoic acid + CO2
Takes place in: plastid stroma
Catalysed by: tartronate-semialdehyde synthase (Os01g0160100), tartronate-semialdehyde synthase activity (EC 4.1.1.47)
Next: step 6

6. Formation of glycerate
Reaction: 2-hydroxy-3-oxopropanoic acid + H+ + NADPH → NADP+ + D-glycerate
Takes place in: plastid stroma
Where:
  D-glycerate = D-glyceric acid
Next: step 7

7. Conversion of glycerate to 3-phosphoglycerate
Reaction: D-glycerate + ATP → ADP + 3PG
Takes place in: plastid stroma
Catalysed by: Glycerate kinase (Os01g0682500) [chloroplast], glycerate kinase activity (EC 2.7.1.31)
Where:
  3PG = 3-phosphonato-D-glycerate(3-)

8. Translocation of glyoxylate from cytosol to plastid
Reaction: glyoxylate [cytosol] → glyoxylate [plastid stroma]

9. Translocation of glyoxylate from ER to cytosol
Reaction: glyoxylate [endoplasmic reticulum lumen] → glyoxylate [cytosol]

Genes (6): AAH, ALN, Os01g0160100, Os01g0682500, UAH, UGLYAH